Relations of Homo sapiens SLC31A1P1 in Comparative Toxicogenomics Database, through Pathway Commons

SLC31A1P1 is affected by cadmium dichloride [PMID 26472689].